# Abeta42-SNCA-TUBB complex
Organism: Mammalia
Source: CORUM 5.0

Subunits:
1. APP
2. SNCA
3. TUBB5